Purine metabolism (part 1 of 2)
Source: KEGG, through Pathway Commons. Organism: Homo sapiens.
Linked maps: Alanine, aspartate and glutamate metabolism; Folate biosynthesis; Glyoxylate and dicarboxylate metabolism; Pentose phosphate pathway; Riboflavin metabolism; Thiamine metabolism; Urea cycle and metabolism of amino groups
Genes (98): ADA, ADCY3, ADK, ADPRM, ADSL, ALLC, APRT, ATIC, BPNT1, DCK, DGUOK, ENPP1, ENTPD2, ENTPD3, ENTPD5, FHIT, GART, GMPR, GMPR2, GMPS, GUCY2D, GUK1, HPRT1, IMPDH1, IMPDH2, ITPA, NME1, NME1-NME2, NME2, NME3, NME4, NME5, NME6, NME7, NT5C, NT5C1A, NT5C1B, NT5C2, NT5C3A, NT5E, NT5M, NTPCR, NUDT16, NUDT2, NUDT5, NUDT9, PAICS, PAPSS2, PDE10A, PDE11A, PDE1A, PDE1B, PDE1C, PDE2A, PDE3A, PDE3B, PDE4A, PDE4B, PDE4C, PDE4D, PDE5A, PDE6A, PDE6B, PDE6C, PDE6D, PDE6G, PDE6H, PDE7A, PDE7B, PDE8A, PDE8B, PDE9A, PFAS, PGM1, PGM2, PKLR, PKM, PNP, POLA1, POLA2, POLD1, POLD2, POLD3, POLD4, POLE, POLE2, POLE3, POLE4, POLG, POLG2, PRIM1, PRIM2, PRUNE1, REV3L, RRM1, TYMP, URAD, XDH
Small molecules (81): (-)-ureidoglycolic acid; (S)-(+)-allantoin; 10-formyltetrahydrofolic acid; 2'-deoxyadenosine; 2'-deoxyadenosine 5'-monophosphate; 2'-deoxyguanosine; 2'-deoxyguanosine 5'-monophosphate; 2'-deoxyinosine; 2'-deoxyinosine-5'-diphosphate; 2'-deoxyinosine-5'-monophosphate; 2-Deoxy-D-ribose 1-phosphate; 3',5'-cyclic AMP; 3',5'-cyclic GMP; 3'-phospho-5'-adenylyl sulfate; 5'-Phospho-ribosyl-N-formyl-glycinamidine; 5'-adenylyl sulfate; 5'-xanthylic acid; 5-O-phosphono-alpha-D-ribofuranosyl diphosphate; 5-amino-1-(5-phospho-D-ribosyl)imidazole-4-carboxylic acid; 5-amino-1-(5-phospho-beta-D-ribosyl)imidazole; 5-aminoimidazole-4-carboxamide; 5-formamido-1-(5-phospho-D-ribosyl)imidazole-4-carboxamide; 5-hydroxy-2-oxo-4-ureido-2,5-dihydro-1H-imidazole-5-carboxylic acid; 5-phospho-beta-D-ribosylamine; 7,9-dihydro-1H-purine-2,6,8(3H)-trione; ADP; ADP-D-ribose; AICA ribonucleotide; ATP; D-Ribose 5-phosphate; GDP; GTP; H2O; IDP; IMP; ITP; L-Tetrahydro-folic acid; L-aspartic acid; L-glutamic acid; L-glutamine; N(1)-(5-phospho-D-ribosyl)glycinamide; N(2)-formyl-N(1)-(5-phospho-D-ribosyl)glycinamide; P(1),P(3)-bis(5'-adenosyl) triphosphate; P(1),P(4)-bis(5'-adenosyl) tetraphosphate; P(1),P(4)-bis(5'-guanosyl) tetraphosphate; P(1),P(4)-bis(5'-xanthosyl) tetraphosphate; Reduced thioredoxin; SAICAR; XTP; Xanthine; adenine; adenosine; adenosine 3',5'-bismonophosphate; adenosine 5'-monophosphate; allantoic acid; alpha-D-ribose 1-phosphate; ammonia; carbon dioxide; dADP; dATP; dGDP; dGTP; dITP; diphosphoric acid; fumaric acid; glycine; guanine; guanosine; guanosine 3',5'-bis(diphosphate); guanosine 3'-diphosphate 5'-triphosphate; guanosine 5'-monophosphate; hydrogen peroxide; hypoxanthine; inosine; phosphoenolpyruvic acid; phosphoric acid; pyruvic acid; sulfuric acid; thioredoxin disulfide; urea; xanthosine
Pathway Commons derived these pairs by rule from the database's reactions. Any PMIDs belong to those reactions, and may not test the pair.

Relations between its molecules:
ADA catalyses a step that precedes the step catalysed by ADK, DCK, GMPS, NT5C; PNP [PMID 114517, 1384322, 2104852, 3029074, 3182793, 6087295 and 7 more].
ADCY3 catalyses a step that precedes the step catalysed by PDE10A, PDE11A, PDE1B, PDE1C, PDE3A, PDE4A, PDE4B, PDE4D, PDE7B, PDE8B [PMID 1427768, 1677768, 2001286, 2114169, 3104109, 6328915 and 61 more]; PDE1A, PDE2A, PDE3B, PDE4C, PDE7A, PDE8A [PMID 1677768, 2001286, 2114169, 3104109, 6328915, 7589461 and 29 more]; PDE5A, PDE6A, PDE6B, PDE6C, PDE6D, PDE6G, PDE6H, PDE9A.
ADK catalyses a step that precedes the step catalysed by ADA, GMPS, NME1, NME1-NME2, NME2, NME3, NME4, NME5, NME6, NME7, NT5C, PAPSS2, PKLR, PKM, PNP.
Each of ADPRM, NUDT9 catalyses a step that precedes the step catalysed by ADK, DCK, GMPS, HPRT1, NME1, NME1-NME2, NME2, NME3, NME4, NME5, NME6, NME7, NT5C, PAPSS2, PGM1, PGM2, PKLR, PKM.
ADSL catalyses a step that precedes the step catalysed by APRT, PAICS; ATIC [PMID 1302001, 2004782, 8366112, 8567683, 9378707, 10958654 and 5 more].
APRT catalyses a step that precedes the step catalysed by ADSL, ATIC, GMPR, GMPR2, GMPS, GUK1, HPRT1, NT5C, NUDT2, PNP, TYMP.
ATIC catalyses a step that precedes the step catalysed by ADSL, APRT, GART, PFAS.
BPNT1 catalyses a step that precedes the step catalysed by ENPP1.
DCK catalyses a step that precedes the step catalysed by ADA, GMPS, NME1-NME2, NT5C, PAPSS2, PKLR, PKM, PNP; NME1, NME2 [PMID 1406603, 9342341, 9924799, 10387103, 12535661]; NME3, NME4, NME5, NME6, NME7 [PMID 1406603].
DGUOK catalyses a step that precedes the step catalysed by NT5C, NT5C1A, NT5C1B, NT5C2, NT5C3A, NT5E, NT5M, PNP, TYMP.
ENPP1 catalyses a step that precedes the step catalysed by ADK, DCK, PAPSS2; GMPS [PMID 1121274, 1679347, 3194209, 4073493, 6378901, 8241273]; NT5C [PMID 692402, 6778226].
ENTPD2 catalyses a step that precedes the step catalysed by ENTPD3, GUK1, PNP, TYMP; NME5 [PMID 31912, 237878, 1968061, 3511062, 4380255, 8981046 and 3 more].
ENTPD3 catalyses a step that precedes the step catalysed by ADK, APRT, DCK, ENTPD5, GMPR, GMPR2, GUK1, HPRT1, IMPDH1, IMPDH2, ITPA, NUDT2, PAPSS2, PNP, TYMP; GMPS [PMID 4073493, 7592562, 11923312, 11994049, 13163064, 15893380]; NME1, NME1-NME2, NME2, NME3, NME4, NME5, NME6, NME7, PKLR, PKM [PMID 31912, 237878, 1968061, 3511062, 4380255, 8981046 and 3 more]; NT5C [PMID 692402, 6778226, 8955160, 9676430].
ENTPD5 catalyses a step that precedes the step catalysed by APRT, GMPR, GMPR2, GMPS, GUK1, HPRT1, IMPDH1, IMPDH2, NUDT2; NT5C [PMID 692402, 6778226, 8955160, 9676430].
FHIT catalyses a step that precedes the step catalysed by ADK, DCK, GMPS, NME1, NME1-NME2, NME2, NME3, NME4, NME5, NME6, NME7, NT5C, PAPSS2, PKLR, PKM.
GART catalyses a step that precedes the step catalysed by ATIC; PAICS [PMID 2147474, 2183217, 2253271, 11381136, 17224163, 18388293]; PFAS [PMID 2147474, 8110788, 11381136, 12450384, 18388293].
Each of GMPR, GMPR2 catalyses a step that precedes the step catalysed by ADA, GMPS, HPRT1, NT5C; IMPDH1, IMPDH2 [PMID 218932, 7903306, 8188226, 12009299, 16359702, 16464785].
GMPS catalyses a step that precedes the step catalysed by ADA, ADK, APRT, DCK, HPRT1, IMPDH1, IMPDH2, NT5C, NUDT2, PAPSS2, PFAS; GMPR, GMPR2 [PMID 218932, 7706277, 8089153, 8188226, 12009299, 16359702]; GUK1 [PMID 197968, 211390, 8089153, 8663313, 17277075, 23816837]; NME1, NME1-NME2, NME2, NME3, NME4, NME5, NME6, NME7, PKLR, PKM [PMID 1968061, 3511062].
GUCY2D catalyses a step that precedes the step catalysed by PDE10A, PDE11A, PDE1B, PDE5A [PMID 1352257, 1356371, 7601467, 7761400, 7777544, 7954658 and 31 more]; PDE1A, PDE2A, PDE9A [PMID 1356371, 7777544, 7983048, 8557689, 9119368, 10037746 and 2 more]; PDE1C, PDE3A, PDE6C, PDE6D, PDE6H [PMID 1352257, 7601467, 7761400, 7777544, 7954658, 8786098 and 24 more]; PDE3B, PDE4A, PDE4B, PDE4C, PDE4D, PDE7A, PDE7B, PDE8A, PDE8B; PDE6A, PDE6B, PDE6G [PMID 1352257, 1356371, 1720239, 1722240, 2155175, 2161380 and 43 more].
GUK1 catalyses a step that precedes the step catalysed by APRT, GMPS, HPRT1, NUDT2; ENTPD3, NME5 [PMID 8663313]; GMPR, GMPR2 [PMID 8188226, 12009299]; NT5C [PMID 10899995].
HPRT1 catalyses a step that precedes the step catalysed by APRT, GMPS, NT5C, NUDT2, PGM1, PGM2, PNP, TYMP, XDH; GMPR, GMPR2 [PMID 3008106, 6093778, 6853490, 8188226, 9132023, 12009299]; GUK1 [PMID 3008106, 6853490, 8663313, 9132023]; IMPDH1 [PMID 942489, 2902093, 3008106, 5767308, 6093778, 6853490 and 3 more]; IMPDH2 [PMID 942489, 3008106, 5767308, 6093778, 6853490, 7763314 and 2 more].
IMPDH1 catalyses a step that precedes the step catalysed by GMPS [PMID 942489, 2902093, 7706277, 7763314, 7903306, 8089153 and 2 more]; HPRT1, NT5C.
IMPDH2 catalyses a step that precedes the step catalysed by GMPS [PMID 942489, 7706277, 7763314, 7903306, 8089153, 16464785 and 1 more]; HPRT1, NT5C.
ITPA catalyses a step that precedes the step catalysed by APRT, DGUOK, GMPR, GMPR2, GUK1, HPRT1, NT5C1A, NT5C1B, NT5C3A, NT5E, NT5M, NUDT2; GMPS [PMID 7706277, 8089153, 11278832, 20081199]; IMPDH1, IMPDH2 [PMID 7903306, 11278832, 16464785, 20081199]; NT5C2 [PMID 1383219, 2159925, 2549385, 2848805, 11133996, 11278832 and 8 more]; NT5C [PMID 10899995, 11278832].
Each of NME1, NME2 catalyses a step that precedes the step catalysed by ADK, GMPS, NT5C; DCK [PMID 1406603, 9342341, 9924799, 10387103, 12535661]; NME5 [PMID 8967971, 10585400]; RRM1 [PMID 9924799, 14729598, 16376858].
NME1-NME2 catalyses a step that precedes the step catalysed by ADK, DCK, GMPS, NME5, NT5C, RRM1.
Each of NME3, NME6 catalyses a step that precedes the step catalysed by ADK, GMPS, NT5C; DCK [PMID 1406603]; NME5 [PMID 8967971, 10585400]; RRM1 [PMID 14729598, 16376858].
NME4 catalyses a step that precedes the step catalysed by ADK, GMPS, NME5, NT5C; DCK [PMID 1406603]; RRM1 [PMID 9098850, 16376858].
NME5 catalyses a step that precedes the step catalysed by ADCY3 [PMID 1427768, 7860067, 7959689, 8076676, 10481931, 11299302 and 7 more]; ADK, ENTPD5, GMPS, GUCY2D, GUK1, ITPA, NME1-NME2, NME4, NME7, NT5C, NUDT16, POLA1, POLA2, POLD1, POLD2, POLD3, POLD4, POLE, POLE2, POLE3, POLE4, POLG, POLG2, PRIM1, PRIM2, REV3L; DCK [PMID 1406603]; ENTPD2 [PMID 31912, 237878, 1968061, 3511062, 4380255, 8981046 and 4 more]; ENTPD3 [PMID 31912, 237878, 1968061, 3511062, 4380255, 8981046 and 3 more]; NME1, NME2, NME3, NME6 [PMID 8967971, 10585400]; NTPCR [PMID 17291528]; PKLR [PMID 3126495]; PKM [PMID 1854723]; RRM1 [PMID 16376858].
NME7 catalyses a step that precedes the step catalysed by ADK, GMPS, NME5, NT5C; DCK [PMID 1406603]; RRM1 [PMID 16376858].
NT5C catalyses a step that precedes the step catalysed by ADA, ADK, APRT, DCK, DGUOK, GMPR, GMPR2, GMPS, GUK1, HPRT1, IMPDH1, IMPDH2, NME1, NME1-NME2, NME2, NME3, NME4, NME5, NME6, NME7, NT5C1A, NT5C1B, NT5C2, NT5C3A, NT5E, NT5M, NUDT2, PAPSS2, PKLR, PKM; PNP [PMID 6087295, 9305963, 10899995, 11278417, 12849978, 14706628]; TYMP [PMID 718961, 4291247, 7028324, 9693094].
Each of NT5C1A, NT5C1B, NT5C3A, NT5M catalyses a step that precedes the step catalysed by DGUOK, NT5C, PNP, TYMP.
NT5C2 catalyses a step that precedes the step catalysed by DGUOK, NT5C, TYMP; PNP [PMID 114517, 2159925, 2737800, 2848805, 6087295, 8450671 and 8 more].
NT5E catalyses a step that precedes the step catalysed by DGUOK, NT5C, TYMP; PNP [PMID 12180982].
NTPCR catalyses a step that precedes the step catalysed by ENTPD3, GUK1, TYMP; NME5 [PMID 17291528]; PNP [PMID 114517, 412851, 12180982, 17291528].
NUDT16 catalyses a step that precedes the step catalysed by HPRT1, IMPDH1, IMPDH2, NT5C.
NUDT2 catalyses a step that precedes the step catalysed by ADCY3 [PMID 1427768, 7767787, 7860067, 7959689, 8076676, 9479504 and 9 more]; ADK, DCK, ENTPD2, ENTPD3, GMPS, HPRT1, IMPDH1, IMPDH2, ITPA, NME1-NME2, NME4, NME5, NME7, NT5C, NTPCR, PAPSS2, PKLR, PKM; NME1, NME2, NME3, NME6 [PMID 7767787, 9479504].
NUDT5 catalyses a step that precedes the step catalysed by ADK, DCK, GMPS, HPRT1, NME1-NME2, NT5C, PAPSS2, PKLR, PKM; NME1, NME2 [PMID 9924799, 27257257]; NME3, NME5, NME6, NME7 [PMID 27257257]; NME4 [PMID 9098850, 27257257]; PGM1, PGM2 [PMID 4829444, 10567213, 10722730, 12717453].
PAICS catalyses a step that precedes the step catalysed by ADSL [PMID 1302001, 2004782, 2183217, 2253271, 8366112, 10958654 and 3 more]; GART.
PAPSS2 catalyses a step that precedes the step catalysed by ADK, BPNT1, DCK, ENPP1, GMPS, NT5C.
Each of PDE10A, PDE11A catalyses a step that precedes the step catalysed by ADK, APRT, DCK, GMPS, HPRT1, NME1, NME1-NME2, NME2, NME3, NME4, NME5, NME6, NME7, NT5C, NUDT2, PAPSS2, PKLR, PKM; GMPR, GMPR2 [PMID 218932, 8188226, 8557689, 8786098, 8884271, 9210593 and 16 more]; GUK1 [PMID 8663313, 8786098, 8884271, 9210593, 9419816, 9624146 and 11 more].
Each of PDE1A, PDE2A catalyses a step that precedes the step catalysed by ADK, APRT, DCK, GMPS, GUK1, HPRT1, NME1, NME1-NME2, NME2, NME3, NME4, NME5, NME6, NME7, NT5C, NUDT2, PAPSS2, PKLR, PKM; GMPR, GMPR2 [PMID 218932, 8557689, 12009299, 16359702, 17307970].
Each of PDE1B, PDE5A catalyses a step that precedes the step catalysed by ADK, APRT, DCK, GMPS, HPRT1, NME1, NME1-NME2, NME2, NME3, NME4, NME5, NME6, NME7, NT5C, NUDT2, PAPSS2, PKLR, PKM; GMPR, GMPR2 [PMID 218932, 8188226, 8557689, 8786098, 8884271, 9210593 and 16 more]; GUK1 [PMID 8786098, 8884271, 9210593, 9419816, 9624146, 9716380 and 10 more].
Each of PDE1C, PDE3A, PDE6D, PDE6H catalyses a step that precedes the step catalysed by ADK, APRT, DCK, GMPS, HPRT1, NME1, NME1-NME2, NME2, NME3, NME4, NME5, NME6, NME7, NT5C, NUDT2, PAPSS2, PKLR, PKM; GMPR, GMPR2 [PMID 8188226, 8786098, 8884271, 9210593, 9419816, 9624146 and 12 more]; GUK1 [PMID 8786098, 8884271, 9210593, 9419816, 9624146, 9716380 and 10 more].
Each of PDE3B, PDE4A, PDE4B, PDE4C, PDE4D, PDE7A, PDE7B, PDE8A, PDE8B catalyses a step that precedes the step catalysed by ADK, APRT, DCK, GMPR, GMPR2, GMPS, GUK1, HPRT1, NME1, NME1-NME2, NME2, NME3, NME4, NME5, NME6, NME7, NT5C, NUDT2, PAPSS2, PKLR, PKM.
PDE6A catalyses a step that precedes the step catalysed by ADK, APRT, DCK, GMPS, HPRT1, NME1, NME1-NME2, NME2, NME3, NME4, NME5, NME6, NME7, NT5C, NUDT2, PAPSS2, PKLR, PKM; GMPR, GMPR2 [PMID 218932, 1720239, 1722240, 2155175, 2161380, 2473195 and 28 more]; GUK1 [PMID 8663313, 8786098, 8884271, 9210593, 9419816, 9624146 and 11 more].
Each of PDE6B, PDE6G catalyses a step that precedes the step catalysed by ADK, APRT, DCK, GMPS, HPRT1, NME1, NME1-NME2, NME2, NME3, NME4, NME5, NME6, NME7, NT5C, NUDT2, PAPSS2, PKLR, PKM; GMPR, GMPR2 [PMID 218932, 1720239, 1722240, 2155175, 2161380, 2473195 and 28 more]; GUK1 [PMID 8786098, 8884271, 9210593, 9419816, 9624146, 9716380 and 10 more].
PDE6C catalyses a step that precedes the step catalysed by ADK, APRT, DCK, GMPS, HPRT1, NME1, NME1-NME2, NME2, NME3, NME4, NME5, NME6, NME7, NT5C, NUDT2, PAPSS2, PKLR, PKM; GMPR, GMPR2 [PMID 8188226, 8786098, 8884271, 9210593, 9419816, 9624146 and 12 more]; GUK1 [PMID 8663313, 8786098, 8884271, 9210593, 9419816, 9624146 and 11 more].
PDE9A catalyses a step that precedes the step catalysed by ADK, APRT, DCK, GMPS, HPRT1, NME1, NME1-NME2, NME2, NME3, NME4, NME5, NME6, NME7, NT5C, NUDT2, PAPSS2, PKLR, PKM; GMPR, GMPR2 [PMID 218932, 8557689, 12009299, 16359702, 17307970]; GUK1 [PMID 8663313].
PFAS catalyses a step that precedes the step catalysed by ATIC, GMPS; GART [PMID 2147474, 2183217, 8110788, 11381136, 18388293].
PGM1 catalyses a step that precedes the step catalysed by HPRT1; PNP [PMID 6087295, 9030766, 9305963, 14704851, 14706628].
Each of PGM2, XDH catalyses a step that precedes the step catalysed by HPRT1, PNP.
PKLR catalyses a step that precedes the step catalysed by ADK, DCK, GMPS, NT5C, RRM1; NME5 [PMID 3126495].
PKM catalyses a step that precedes the step catalysed by ADK, DCK, GMPS, NT5C, RRM1; NME5 [PMID 1854723].
PNP catalyses a step that precedes the step catalysed by ADA [PMID 6087295, 9305963, 12381379, 15016824]; ADK [PMID 6087295, 9305963]; APRT [PMID 6087295, 9305963, 14674717, 15196008]; DCK, DGUOK, NT5C, NT5C1A, NT5C1B, NT5C2, NT5C3A, NT5E, NT5M; HPRT1 [PMID 114517, 3008106, 6087295, 6093778, 6853490, 9132023 and 3 more]; PGM1 [PMID 6087295, 9030766, 9305963, 14704851, 14706628]; PGM2 [PMID 114517, 412851, 2737800, 12180982, 17804405, 24107682]; TYMP [PMID 718961, 6087295, 7028324, 9305963, 9693094, 11278417 and 2 more]; XDH [PMID 114517, 2104852, 2610112, 3029074, 6094556, 6771276 and 4 more].
Each of POLA1, POLA2, POLD1, POLD2, POLD3, POLD4, POLE, POLE2, POLE3, POLE4, POLG, POLG2, PRIM1, PRIM2, REV3L catalyses a step that precedes the step catalysed by ITPA, NME5.
RRM1 catalyses a step that precedes the step catalysed by NME1-NME2, PKLR, PKM; NME1, NME2 [PMID 9924799, 14729598, 16376858]; NME3, NME6 [PMID 14729598, 16376858]; NME4 [PMID 9098850, 9099850, 16376858]; NME5, NME7 [PMID 16376858].
TYMP catalyses a step that precedes the step catalysed by APRT, DGUOK, HPRT1, NT5C, NT5C1A, NT5C1B, NT5C2, NT5C3A, NT5E, NT5M; PNP [PMID 718961, 6087295, 7028324, 9305963, 9693094, 11278417 and 2 more].
H2O is consumed under control of ENTPD2, ENTPD3, ENTPD5, ITPA, NTPCR.
Each of L-Tetrahydro-folic acid, glycine, 10-formyltetrahydrofolic acid, N(1)-(5-phospho-D-ribosyl)glycinamide, 5-phospho-beta-D-ribosylamine is consumed under control of ATIC, GART.
Each of Reduced thioredoxin, thioredoxin disulfide is consumed under control of RRM1.
Xanthine is consumed under control of HPRT1, PNP, XDH.
D-Ribose 5-phosphate is consumed under control of PGM1, PGM2.
5'-Phospho-ribosyl-N-formyl-glycinamidine is consumed under control of GART, PFAS.
2-Deoxy-D-ribose 1-phosphate is consumed under control of PNP, TYMP.
XTP is consumed under control of ITPA [PMID 11278832].
5-amino-1-(5-phospho-beta-D-ribosyl)imidazole is consumed under control of GART, PAICS.
Each of (-)-ureidoglycolic acid, urea, allantoic acid is consumed under control of ALLC.
ATP is consumed under control of ADCY3 [PMID 7814360, 12834807, 14734786]; ENTPD2, ENTPD3, NME5, NTPCR.
5'-xanthylic acid is consumed under control of GMPS, HPRT1, IMPDH1, IMPDH2, NT5C.
Each of (S)-(+)-allantoin, 5-hydroxy-2-oxo-4-ureido-2,5-dihydro-1H-imidazole-5-carboxylic acid is consumed under control of URAD.
GTP is consumed under control of ADCY3, ENTPD3, ITPA, NME5; GUCY2D [PMID 9571173].
Each of L-glutamic acid, L-glutamine is consumed under control of GMPS, PFAS.
adenosine 5'-monophosphate is consumed under control of ADK, DCK, GMPS; NT5C [PMID 692402, 6778226].
Each of ITP, dITP is consumed under control of ITPA, NME5.
ammonia is consumed under control of ADA, GMPS.
dADP is consumed under control of NME1, NME1-NME2, NME2, NME3, NME4, NME5, NME6, NME7, PKLR, PKM, RRM1.
2'-deoxyguanosine 5'-monophosphate is consumed under control of DGUOK, NT5C, NT5C1A, NT5C1B, NT5C2, NT5C3A, NT5E, NT5M.
guanine is consumed under control of APRT, TYMP; HPRT1 [PMID 1282899, 2738157, 3008106, 6300847, 6853490, 9132023 and 2 more]; PNP [PMID 6087295, 9305963].
Each of hydrogen peroxide, 7,9-dihydro-1H-purine-2,6,8(3H)-trione is consumed under control of XDH.
Each of dATP, pyruvic acid, phosphoenolpyruvic acid is consumed under control of NME1, NME1-NME2, NME2, NME3, NME4, NME5, NME6, NME7, PKLR, PKM.
alpha-D-ribose 1-phosphate is consumed under control of PGM1, PGM2, PNP.
adenosine is consumed under control of ADA [PMID 2166947, 2783588, 3182793, 6947796, 12381379, 15016824 and 2 more]; ADK [PMID 227870, 970863, 2999129, 6281270, 9843365]; DCK, NT5C; PNP [PMID 6087295, 9305963].
3',5'-cyclic GMP is consumed under control of PDE10A [PMID 8557689, 10373451, 17307970]; PDE11A [PMID 8557689, 10725373, 17307970]; PDE1A, PDE1B, PDE2A, PDE5A [PMID 8557689, 17307970]; PDE1C, PDE3A, PDE3B, PDE4A, PDE4B, PDE4C, PDE4D, PDE6D, PDE7A, PDE7B, PDE8A, PDE8B; PDE6A, PDE6B, PDE6G [PMID 1720239, 1722240, 2155175, 2161380, 2473195, 2835761 and 8 more]; PDE6C, PDE6H [PMID 15790924]; PDE9A [PMID 8557689, 9624146, 17307970].
dGTP is consumed under control of ITPA, NME5, POLA1, POLA2, POLD1, POLD2, POLD3, POLD4, POLE, POLE2, POLE3, POLE4, POLG, POLG2, PRIM1, PRIM2, REV3L.
Each of guanosine 3'-diphosphate 5'-triphosphate, guanosine 3',5'-bis(diphosphate) is consumed under control of PRUNE1.
adenine is consumed under control of PNP [PMID 6087295, 9305963].
guanosine is consumed under control of NT5C; PNP [PMID 114517, 1384322, 2104852, 3029074, 6087295, 6771276 and 1 more].
ADP is consumed under control of ENTPD3 [PMID 8955160, 9676430]; GUK1, NME5.
ADP-D-ribose is consumed under control of ADPRM, NUDT5, NUDT9.
Each of L-aspartic acid, 5-amino-1-(5-phospho-D-ribosyl)imidazole-4-carboxylic acid is consumed under control of PAICS.
5-O-phosphono-alpha-D-ribofuranosyl diphosphate is consumed under control of APRT, HPRT1.
2'-deoxyguanosine is consumed under control of DGUOK [PMID 2845866, 6295492, 8692979, 11427893]; NT5C, NT5C1A, NT5C1B, NT5C2, NT5C3A, NT5E, NT5M, TYMP; PNP [PMID 1384322, 2104852, 3029074, 6087295, 6771276, 9305963 and 1 more].
IMP is consumed under control of HPRT1, IMPDH1, IMPDH2, NT5C.
2'-deoxyadenosine is consumed under control of ADA [PMID 2166947, 2783588, 3182793, 6947796, 12381379, 15016824]; NT5C.
guanosine 5'-monophosphate is consumed under control of APRT, GMPR, GMPR2, GMPS, GUK1, HPRT1, NT5C, NUDT2.
hypoxanthine is consumed under control of HPRT1 [PMID 1282899, 2738157, 3008106, 6093778, 6300847, 6853490 and 3 more]; PNP [PMID 6087295, 9305963, 14706628]; XDH [PMID 2610112, 7929072, 8670112, 17301077, 18538891, 18538892 and 1 more].
Each of P(1),P(4)-bis(5'-adenosyl) tetraphosphate, P(1),P(4)-bis(5'-xanthosyl) tetraphosphate is consumed under control of NUDT2.
3',5'-cyclic AMP is consumed under control of PDE10A [PMID 10373451]; PDE11A [PMID 10725373]; PDE1A, PDE1B, PDE1C, PDE2A, PDE3A, PDE3B, PDE4A, PDE4B, PDE4C, PDE4D, PDE5A, PDE6A, PDE6B, PDE6C, PDE6D, PDE6G, PDE6H; PDE7A [PMID 10618442, 10814504]; PDE7B [PMID 10618442, 10814504, 10872825]; PDE8A [PMID 12681444]; PDE8B [PMID 9784418, 12681444]; PDE9A [PMID 9624146].